Ligand: Nlgn2
Organism: Mus musculus
Protein name: Neuroligin-2

Receptors in cell-cell communication lists:
1. Nrxn1 (Neurexin-1): listed by Baccin 2020, Cain 2020, CellTalkDB, ConnectomeDB2025, LIANA mouse consensus, NicheNet v1, OmniPath ligrecextra, Skelly 2018; inferred from the human pair; stimulation; membrane ligand; curators' verdict: not expressed; PMID 8576240, 16242404, 21424692, 18923512
2. Nrxn2 (Neurexin-2): listed by Baccin 2020, Cain 2020, CellTalkDB, ConnectomeDB2025, LIANA mouse consensus, NicheNet v1, OmniPath ligrecextra, Skelly 2018; stimulation; membrane ligand; curators' verdict: not expressed; PMID 8576240, 21424692, 18923512
3. Nrxn3 (Neurexin-3): listed by Baccin 2020, Cain 2020, CellTalkDB, ConnectomeDB2025, NicheNet v1, OmniPath ligrecextra, Skelly 2018; inferred from the human pair; membrane ligand; curators' verdict: not expressed; PMID 8576240
4. Lhfpl4 (LHFPL tetraspan subfamily member 4 protein): listed by ConnectomeDB2025; PMID 29742426
5. Nlgn1 (Neuroligin-1): listed by NicheNet v1; predicted